A mathematical model (Strongylocentrotus purpuratus)

171. M_UMADelta_Hill_Kinetic: PRE_M_UMADelta [cell] => mRNA_M_UMADelta [cell]
   rate = M_UMADelta_S1 * P_UMADelta_HillK * time^P_UMADelta_HillH / (P_UMADelta_theta1^P_UMADelta_HillH + time^P_UMADelta_HillH) + M_UMADelta_S2 * P_UMADelta_HillK * (1 - time^P_UMADelta_HillH / (P_UMADelta_theta2^P_UMADelta_HillH + time^P_UMADelta_HillH))
   with P_UMADelta_HillK = 10, P_UMADelta_HillH = 8, P_UMADelta_theta2 = 30, P_UMADelta_theta1 = 19
172. M_UMANrl_Hill_Kinetic: PRE_M_UMANrl [cell] => mRNA_M_UMANrl [cell]
   rate = M_UMANrl_S1 * P_UMANrl_HillK * time^P_UMANrl_HillH / (P_UMANrl_theta1^P_UMANrl_HillH + time^P_UMANrl_HillH) + M_UMANrl_S2 * P_UMANrl_HillK * (1 - time^P_UMANrl_HillH / (P_UMANrl_theta2^P_UMANrl_HillH + time^P_UMANrl_HillH))
   with P_UMANrl_theta2 = 30, P_UMANrl_theta1 = 24, P_UMANrl_HillK = 10, P_UMANrl_HillH = 8
173. M_UMR_Hill_Kinetic: PRE_M_UMR [cell] => mRNA_M_UMR [cell]
   rate = M_UMR_S1 * P_UMR_HillK * time^P_UMR_HillH / (P_UMR_theta1^P_UMR_HillH + time^P_UMR_HillH) + M_UMR_S2 * P_UMR_HillK * (1 - time^P_UMR_HillH / (P_UMR_theta2^P_UMR_HillH + time^P_UMR_HillH))
   with P_UMR_HillH = 8, P_UMR_HillK = 10, P_UMR_theta1 = 15, P_UMR_theta2 = 30
174. M_UbiqSoxB1_Hill_Kinetic: PRE_M_UbiqSoxB1 [cell] => mRNA_M_UbiqSoxB1 [cell]
   rate = M_UbiqSoxB1_S1 * P_UbiqSoxB1_HillK * time^P_UbiqSoxB1_HillH / (P_UbiqSoxB1_theta1^P_UbiqSoxB1_HillH + time^P_UbiqSoxB1_HillH) + M_UbiqSoxB1_S2 * P_UbiqSoxB1_HillK * (1 - time^P_UbiqSoxB1_HillH / (P_UbiqSoxB1_theta2^P_UbiqSoxB1_HillH + time^P_UbiqSoxB1_HillH))
   with P_UbiqSoxB1_theta2 = 14, P_UbiqSoxB1_theta1 = 1, P_UbiqSoxB1_HillK = 10, P_UbiqSoxB1_HillH = 8
175. M_cB_Hill_Kinetic: PRE_M_cB [cell] => mRNA_M_cB [cell]
   rate = M_cB_S1 * P_cB_HillK * time^P_cB_HillH / (P_cB_theta1^P_cB_HillH + time^P_cB_HillH) + M_cB_S2 * P_cB_HillK * (1 - time^P_cB_HillH / (P_cB_theta2^P_cB_HillH + time^P_cB_HillH))
   with P_cB_theta1 = 1, P_cB_theta2 = 11, P_cB_HillH = 8, P_cB_HillK = 10
176. PROTEIN_E_Alx1_degradation: PROTEIN_E_Alx1 [cell] => none [Compartment.outside]
   modifier: none [Compartment.outside]
   rate = P_protein_deg * PROTEIN_E_Alx1
   with P_protein_deg = 0.3
177. PROTEIN_E_Apobec_degradation: PROTEIN_E_Apobec [cell] => none [Compartment.outside]
   modifier: none [Compartment.outside]
   rate = P_protein_deg * PROTEIN_E_Apobec
   with P_protein_deg = 0.3
178. PROTEIN_E_Blimp1_degradation: PROTEIN_E_Blimp1 [cell] => none [Compartment.outside]
   modifier: none [Compartment.outside]
   rate = P_protein_deg * PROTEIN_E_Blimp1
   with P_protein_deg = 0.3
179. PROTEIN_E_Bra_degradation: PROTEIN_E_Bra [cell] => none [Compartment.outside]
   modifier: none [Compartment.outside]
   rate = P_protein_deg * PROTEIN_E_Bra
   with P_protein_deg = 0.3
180. PROTEIN_E_Brn_degradation: PROTEIN_E_Brn [cell] => none [Compartment.outside]
   modifier: none [Compartment.outside]
   rate = P_protein_deg * PROTEIN_E_Brn
   with P_protein_deg = 0.3
181. PROTEIN_E_CAPK_degradation: PROTEIN_E_CAPK [cell] => none [Compartment.outside]
   modifier: none [Compartment.outside]
   rate = P_protein_deg * PROTEIN_E_CAPK
   with P_protein_deg = 0.3
182. PROTEIN_E_CyP_degradation: PROTEIN_E_CyP [cell] => none [Compartment.outside]
   modifier: none [Compartment.outside]
   rate = P_protein_deg * PROTEIN_E_CyP
   with P_protein_deg = 0.3
183. PROTEIN_E_Delta_activation: PROTEIN_E_Delta2 [cell] => PROTEIN_E_Delta [cell]
   modifier: PROTEIN_E_Nrl [cell] (raises the rate)
   rate = PROTEIN_E_Delta2 * PROTEIN_E_Nrl * P_activation_k
   with P_activation_k = 0.435536
184. PROTEIN_E_Delta_degradation: PROTEIN_E_Delta [cell] => none [Compartment.outside]
   modifier: none [Compartment.outside]
   rate = P_protein_deg * PROTEIN_E_Delta
   with P_protein_deg = 0.3
185. PROTEIN_E_Delta_inactivation: PROTEIN_E_Delta [cell] => PROTEIN_E_Delta2 [cell]
   rate = PROTEIN_E_Delta * P_inactivation_k
   with P_inactivation_k = 0.84024
186. PROTEIN_E_Dpt_degradation: PROTEIN_E_Dpt [cell] => none [Compartment.outside]
   modifier: none [Compartment.outside]
   rate = P_protein_deg * PROTEIN_E_Dpt
   with P_protein_deg = 0.3
187. PROTEIN_E_Dri_degradation: PROTEIN_E_Dri [cell] => none [Compartment.outside]
   modifier: none [Compartment.outside]
   rate = P_protein_deg * PROTEIN_E_Dri
   with P_protein_deg = 0.3
188. PROTEIN_E_ES_degradation: PROTEIN_E_ES [cell] => none [Compartment.outside]
   modifier: none [Compartment.outside]
   rate = P_protein_deg * PROTEIN_E_ES
   with P_protein_deg = 0.3
189. PROTEIN_E_Endo16_degradation: PROTEIN_E_Endo16 [cell] => none [Compartment.outside]
   modifier: none [Compartment.outside]
   rate = P_protein_deg * PROTEIN_E_Endo16
   with P_protein_deg = 0.3
190. PROTEIN_E_Erg_degradation: PROTEIN_E_Erg [cell] => none [Compartment.outside]
   modifier: none [Compartment.outside]
   rate = P_protein_deg * PROTEIN_E_Erg
   with P_protein_deg = 0.3
191. PROTEIN_E_Ets1_degradation: PROTEIN_E_Ets1 [cell] => none [Compartment.outside]
   modifier: none [Compartment.outside]
   rate = P_protein_deg * PROTEIN_E_Ets1
   with P_protein_deg = 0.3
192. PROTEIN_E_Eve_degradation: PROTEIN_E_Eve [cell] => none [Compartment.outside]
   modifier: none [Compartment.outside]
   rate = P_protein_deg * PROTEIN_E_Eve
   with P_protein_deg = 0.3
193. PROTEIN_E_Ficolin_degradation: PROTEIN_E_Ficolin [cell] => none [Compartment.outside]
   modifier: none [Compartment.outside]
   rate = P_protein_deg * PROTEIN_E_Ficolin
   with P_protein_deg = 0.3
194. PROTEIN_E_FoxA_degradation: PROTEIN_E_FoxA [cell] => none [Compartment.outside]
   modifier: none [Compartment.outside]
   rate = P_protein_deg * PROTEIN_E_FoxA
   with P_protein_deg = 0.3
195. PROTEIN_E_FoxB_degradation: PROTEIN_E_FoxB [cell] => none [Compartment.outside]
   modifier: none [Compartment.outside]
   rate = P_protein_deg * PROTEIN_E_FoxB
   with P_protein_deg = 0.3
196. PROTEIN_E_FoxN23_degradation: PROTEIN_E_FoxN23 [cell] => none [Compartment.outside]
   modifier: none [Compartment.outside]
   rate = P_protein_deg * PROTEIN_E_FoxN23
   with P_protein_deg = 0.3
197. PROTEIN_E_FoxO_degradation: PROTEIN_E_FoxO [cell] => none [Compartment.outside]
   modifier: none [Compartment.outside]
   rate = P_protein_deg * PROTEIN_E_FoxO
   with P_protein_deg = 0.3
198. PROTEIN_E_FvMo_degradation: PROTEIN_E_FvMo [cell] => none [Compartment.outside]
   modifier: none [Compartment.outside]
   rate = P_protein_deg * PROTEIN_E_FvMo
   with P_protein_deg = 0.3
199. PROTEIN_E_GSK3_i_activation: PROTEIN_E_GSK3_a [cell] => PROTEIN_E_GSK3_i [cell]
   modifier: PROTEIN_E_frizzled_a [cell] (raises the rate)
   rate = PROTEIN_E_GSK3_a * PROTEIN_E_frizzled_a * P_activation_k
   with P_activation_k = 0.358249
200. PROTEIN_E_GSK3_i_inactivation: PROTEIN_E_GSK3_i [cell] => PROTEIN_E_GSK3_a [cell]
   rate = PROTEIN_E_GSK3_i * P_inactivation_k
   with P_inactivation_k = 0.060525
201. PROTEIN_E_GataC_degradation: PROTEIN_E_GataC [cell] => none [Compartment.outside]
   modifier: none [Compartment.outside]
   rate = P_protein_deg * PROTEIN_E_GataC
   with P_protein_deg = 0.3
202. PROTEIN_E_GataE_degradation: PROTEIN_E_GataE [cell] => none [Compartment.outside]
   modifier: none [Compartment.outside]
   rate = P_protein_deg * PROTEIN_E_GataE
   with P_protein_deg = 0.3
203. PROTEIN_E_Gcad_degradation: PROTEIN_E_Gcad [cell] => none [Compartment.outside]
   modifier: none [Compartment.outside]
   rate = P_protein_deg * PROTEIN_E_Gcad
   with P_protein_deg = 0.3
204. PROTEIN_E_Gcm_degradation: PROTEIN_E_Gcm [cell] => none [Compartment.outside]
   modifier: none [Compartment.outside]
   rate = P_protein_deg * PROTEIN_E_Gcm
   with P_protein_deg = 0.3
205. PROTEIN_E_Gelsolin_degradation: PROTEIN_E_Gelsolin [cell] => none [Compartment.outside]
   modifier: none [Compartment.outside]
   rate = P_protein_deg * PROTEIN_E_Gelsolin
   with P_protein_deg = 0.3
206. PROTEIN_E_GroTCF_accociation: PROTEIN_E_Gro [cell] + PROTEIN_E_TCF [cell] => PROTEIN_E_GroTCF [cell]
   rate = P_association_k * PROTEIN_E_Gro * PROTEIN_E_TCF
   with P_association_k = 0.711359
207. PROTEIN_E_GroTCF_dissociation: PROTEIN_E_GroTCF [cell] => PROTEIN_E_Gro [cell] + PROTEIN_E_TCF [cell]
   rate = P_dissociation_k * PROTEIN_E_GroTCF
   with P_dissociation_k = 0.945339
208. PROTEIN_E_HesC_degradation: PROTEIN_E_HesC [cell] => none [Compartment.outside]
   modifier: none [Compartment.outside]
   rate = P_protein_deg * PROTEIN_E_HesC
   with P_protein_deg = 0.3
209. PROTEIN_E_Hex_degradation: PROTEIN_E_Hex [cell] => none [Compartment.outside]
   modifier: none [Compartment.outside]
   rate = P_protein_deg * PROTEIN_E_Hex
   with P_protein_deg = 0.3
210. PROTEIN_E_Hnf6_degradation: PROTEIN_E_Hnf6 [cell] => none [Compartment.outside]
   modifier: none [Compartment.outside]
   rate = P_protein_deg * PROTEIN_E_Hnf6
   with P_protein_deg = 0.3
211. PROTEIN_E_Hox_degradation: PROTEIN_E_Hox [cell] => none [Compartment.outside]
   modifier: none [Compartment.outside]
   rate = P_protein_deg * PROTEIN_E_Hox
   with P_protein_deg = 0.3
212. PROTEIN_E_Kakapo_degradation: PROTEIN_E_Kakapo [cell] => none [Compartment.outside]
   modifier: none [Compartment.outside]
   rate = P_protein_deg * PROTEIN_E_Kakapo
   with P_protein_deg = 0.3
213. PROTEIN_E_Lim_degradation: PROTEIN_E_Lim [cell] => none [Compartment.outside]
   modifier: none [Compartment.outside]
   rate = P_protein_deg * PROTEIN_E_Lim
   with P_protein_deg = 0.3
214. PROTEIN_E_Msp130_degradation: PROTEIN_E_Msp130 [cell] => none [Compartment.outside]
   modifier: none [Compartment.outside]
   rate = P_protein_deg * PROTEIN_E_Msp130
   with P_protein_deg = 0.3
215. PROTEIN_E_MspL_degradation: PROTEIN_E_MspL [cell] => none [Compartment.outside]
   modifier: none [Compartment.outside]
   rate = P_protein_deg * PROTEIN_E_MspL
   with P_protein_deg = 0.3
216. PROTEIN_E_Not_degradation: PROTEIN_E_Not [cell] => none [Compartment.outside]
   modifier: none [Compartment.outside]
   rate = P_protein_deg * PROTEIN_E_Not
   with P_protein_deg = 0.3
217. PROTEIN_E_Notch_activation: PROTEIN_E_Notch2 [cell] => PROTEIN_E_Notch [cell]
   modifier: PROTEIN_E_Delta2 [cell] (raises the rate)
   rate = PROTEIN_E_Notch2 * PROTEIN_E_Delta2 * P_activation_k
   with P_activation_k = 0.683877
218. PROTEIN_E_Notch_degradation: PROTEIN_E_Notch [cell] => none [Compartment.outside]
   modifier: none [Compartment.outside]
   rate = P_protein_deg * PROTEIN_E_Notch
   with P_protein_deg = 0.3
219. PROTEIN_E_Notch_inactivation: PROTEIN_E_Notch [cell] => PROTEIN_E_Notch2 [cell]
   rate = PROTEIN_E_Notch * P_inactivation_k
   with P_inactivation_k = 0.567551
220. PROTEIN_E_Nrl_degradation: PROTEIN_E_Nrl [cell] => none [Compartment.outside]
   modifier: none [Compartment.outside]
   rate = P_protein_deg * PROTEIN_E_Nrl
   with P_protein_deg = 0.3
221. PROTEIN_E_OrCt_degradation: PROTEIN_E_OrCt [cell] => none [Compartment.outside]
   modifier: none [Compartment.outside]
   rate = P_protein_deg * PROTEIN_E_OrCt
   with P_protein_deg = 0.3
222. PROTEIN_E_Otx_degradation: PROTEIN_E_Otx [cell] => none [Compartment.outside]
   modifier: none [Compartment.outside]
   rate = P_protein_deg * PROTEIN_E_Otx
   with P_protein_deg = 0.3
223. PROTEIN_E_Pks_degradation: PROTEIN_E_Pks [cell] => none [Compartment.outside]
   modifier: none [Compartment.outside]
   rate = P_protein_deg * PROTEIN_E_Pks
   with P_protein_deg = 0.3
224. PROTEIN_E_Pmar1_degradation: PROTEIN_E_Pmar1 [cell] => none [Compartment.outside]
   modifier: none [Compartment.outside]
   rate = P_protein_deg * PROTEIN_E_Pmar1
   with P_protein_deg = 0.3
225. PROTEIN_E_Sm27_degradation: PROTEIN_E_Sm27 [cell] => none [Compartment.outside]
   modifier: none [Compartment.outside]
   rate = P_protein_deg * PROTEIN_E_Sm27
   with P_protein_deg = 0.3
226. PROTEIN_E_Sm30_degradation: PROTEIN_E_Sm30 [cell] => none [Compartment.outside]
   modifier: none [Compartment.outside]
   rate = P_protein_deg * PROTEIN_E_Sm30
   with P_protein_deg = 0.3
227. PROTEIN_E_Sm50_degradation: PROTEIN_E_Sm50 [cell] => none [Compartment.outside]
   modifier: none [Compartment.outside]
   rate = P_protein_deg * PROTEIN_E_Sm50
   with P_protein_deg = 0.3
228. PROTEIN_E_Snail_degradation: PROTEIN_E_Snail [cell] => none [Compartment.outside]
   modifier: none [Compartment.outside]
   rate = P_protein_deg * PROTEIN_E_Snail
   with P_protein_deg = 0.3
229. PROTEIN_E_SoxB1_degradation: PROTEIN_E_SoxB1 [cell] => none [Compartment.outside]
   modifier: none [Compartment.outside]
   rate = P_protein_deg * PROTEIN_E_SoxB1
   with P_protein_deg = 0.3
230. PROTEIN_E_SoxC_degradation: PROTEIN_E_SoxC [cell] => none [Compartment.outside]
   modifier: none [Compartment.outside]
   rate = P_protein_deg * PROTEIN_E_SoxC
   with P_protein_deg = 0.3
231. PROTEIN_E_SuHN_accociation: PROTEIN_E_Notch2 [cell] + PROTEIN_E_SuH [cell] => PROTEIN_E_SuHN [cell]
   rate = P_association_k * PROTEIN_E_Notch2 * PROTEIN_E_SuH
   with P_association_k = 0.727293
232. PROTEIN_E_SuHN_dissociation: PROTEIN_E_SuHN [cell] => PROTEIN_E_Notch2 [cell] + PROTEIN_E_SuH [cell]
   rate = P_dissociation_k * PROTEIN_E_SuHN
   with P_dissociation_k = 0.0514509
233. PROTEIN_E_SuH_degradation: PROTEIN_E_SuH [cell] => none [Compartment.outside]
   modifier: none [Compartment.outside]
   rate = P_protein_deg * PROTEIN_E_SuH
   with P_protein_deg = 0.3
234. PROTEIN_E_SuTx_degradation: PROTEIN_E_SuTx [cell] => none [Compartment.outside]
   modifier: none [Compartment.outside]
   rate = P_protein_deg * PROTEIN_E_SuTx
   with P_protein_deg = 0.3
235. PROTEIN_E_TBr_degradation: PROTEIN_E_TBr [cell] => none [Compartment.outside]
   modifier: none [Compartment.outside]
   rate = P_protein_deg * PROTEIN_E_TBr
   with P_protein_deg = 0.3
236. PROTEIN_E_Tel_degradation: PROTEIN_E_Tel [cell] => none [Compartment.outside]
   modifier: none [Compartment.outside]
   rate = P_protein_deg * PROTEIN_E_Tel
   with P_protein_deg = 0.3
237. PROTEIN_E_Tgif_degradation: PROTEIN_E_Tgif [cell] => none [Compartment.outside]
   modifier: none [Compartment.outside]
   rate = P_protein_deg * PROTEIN_E_Tgif
   with P_protein_deg = 0.3
238. PROTEIN_E_UMR_degradation: PROTEIN_E_UMR [cell] => none [Compartment.outside]
   modifier: none [Compartment.outside]
   rate = P_protein_deg * PROTEIN_E_UMR
   with P_protein_deg = 0.3
239. PROTEIN_E_UVAOtx_degradation: PROTEIN_E_UVAOtx [cell] => none [Compartment.outside]
   modifier: none [Compartment.outside]
   rate = P_protein_deg * PROTEIN_E_UVAOtx
   with P_protein_deg = 0.3
240. PROTEIN_E_UbiqSoxB1_degradation: PROTEIN_E_UbiqSoxB1 [cell] => none [Compartment.outside]
   modifier: none [Compartment.outside]
   rate = P_protein_deg * PROTEIN_E_UbiqSoxB1
   with P_protein_deg = 0.3
241. PROTEIN_E_VEGFR_degradation: PROTEIN_E_VEGFR [cell] => none [Compartment.outside]
   modifier: none [Compartment.outside]
   rate = P_protein_deg * PROTEIN_E_VEGFR
   with P_protein_deg = 0.3
242. PROTEIN_E_VEGFSignal_accociation: PROTEIN_E_L1 [cell] + PROTEIN_E_VEGFR [cell] + PROTEIN_E_VEGF [cell] => PROTEIN_E_VEGFSignal [cell]
   rate = P_association_k * PROTEIN_E_L1 * PROTEIN_E_VEGFR * PROTEIN_E_VEGF
   with P_association_k = 0.362234
243. PROTEIN_E_VEGFSignal_dissociation: PROTEIN_E_VEGFSignal [cell] => PROTEIN_E_L1 [cell] + PROTEIN_E_VEGFR [cell] + PROTEIN_E_VEGF [cell]
   rate = P_dissociation_k * PROTEIN_E_VEGFSignal
   with P_dissociation_k = 0.588675
244. PROTEIN_E_VEGF_degradation: PROTEIN_E_VEGF [cell] => none [Compartment.outside]
   modifier: none [Compartment.outside]
   rate = P_protein_deg * PROTEIN_E_VEGF
   with P_protein_deg = 0.3
245. PROTEIN_E_Wnt8_degradation: PROTEIN_E_Wnt8 [cell] => none [Compartment.outside]
   modifier: none [Compartment.outside]
   rate = P_protein_deg * PROTEIN_E_Wnt8
   with P_protein_deg = 0.3
246. PROTEIN_E_cB_a_degradation: PROTEIN_E_cB [cell] => (nothing)
   modifier: PROTEIN_E_GSK3_a [cell] (raises the rate)
   rate = PROTEIN_E_cB * PROTEIN_E_GSK3_a * P_adeg_k
   with P_adeg_k = 0.882551
247. PROTEIN_E_cB_degradation: PROTEIN_E_cB [cell] => none [Compartment.outside]
   modifier: none [Compartment.outside]
   rate = P_protein_deg * PROTEIN_E_cB
   with P_protein_deg = 0.3
248. PROTEIN_E_frizzled_a_activation: PROTEIN_E_frizzled_i [cell] => PROTEIN_E_frizzled_a [cell]
   modifier: PROTEIN_E_Wnt8 [cell] (raises the rate)
   rate = PROTEIN_E_frizzled_i * PROTEIN_E_Wnt8 * P_activation_k
   with P_activation_k = 0.851148
249. PROTEIN_E_frizzled_a_inactivation: PROTEIN_E_frizzled_a [cell] => PROTEIN_E_frizzled_i [cell]
   rate = PROTEIN_E_frizzled_a * P_inactivation_k
   with P_inactivation_k = 0.190932
250. PROTEIN_E_nBTCF_accociation: PROTEIN_E_cB [cell] + PROTEIN_E_TCF [cell] => PROTEIN_E_nBTCF [cell]
   rate = P_association_k * PROTEIN_E_cB * PROTEIN_E_TCF
   with P_association_k = 0.32907
251. PROTEIN_E_nBTCF_dissociation: PROTEIN_E_nBTCF [cell] => PROTEIN_E_cB [cell] + PROTEIN_E_TCF [cell]
   rate = P_dissociation_k * PROTEIN_E_nBTCF
   with P_dissociation_k = 0.381606
252. PROTEIN_E_z13_degradation: PROTEIN_E_z13 [cell] => none [Compartment.outside]
   modifier: none [Compartment.outside]
   rate = P_protein_deg * PROTEIN_E_z13
   with P_protein_deg = 0.3
253. PROTEIN_M_Alx1_degradation: PROTEIN_M_Alx1 [cell] => none [Compartment.outside]
   modifier: none [Compartment.outside]
   rate = P_protein_deg * PROTEIN_M_Alx1
   with P_protein_deg = 0.3
254. PROTEIN_M_Apobec_degradation: PROTEIN_M_Apobec [cell] => none [Compartment.outside]
   modifier: none [Compartment.outside]
   rate = P_protein_deg * PROTEIN_M_Apobec
   with P_protein_deg = 0.3
255. PROTEIN_M_Blimp1_degradation: PROTEIN_M_Blimp1 [cell] => none [Compartment.outside]
   modifier: none [Compartment.outside]
   rate = P_protein_deg * PROTEIN_M_Blimp1
   with P_protein_deg = 0.3
256. PROTEIN_M_Bra_degradation: PROTEIN_M_Bra [cell] => none [Compartment.outside]
   modifier: none [Compartment.outside]
   rate = P_protein_deg * PROTEIN_M_Bra
   with P_protein_deg = 0.3
257. PROTEIN_M_Brn_degradation: PROTEIN_M_Brn [cell] => none [Compartment.outside]
   modifier: none [Compartment.outside]
   rate = P_protein_deg * PROTEIN_M_Brn
   with P_protein_deg = 0.3
258. PROTEIN_M_CAPK_degradation: PROTEIN_M_CAPK [cell] => none [Compartment.outside]
   modifier: none [Compartment.outside]
   rate = P_protein_deg * PROTEIN_M_CAPK
   with P_protein_deg = 0.3
259. PROTEIN_M_CyP_degradation: PROTEIN_M_CyP [cell] => none [Compartment.outside]
   modifier: none [Compartment.outside]
   rate = P_protein_deg * PROTEIN_M_CyP
   with P_protein_deg = 0.3
260. PROTEIN_M_Delta_activation: PROTEIN_M_Delta2 [cell] => PROTEIN_M_Delta [cell]
   modifier: PROTEIN_M_Nrl [cell] (raises the rate)
   rate = PROTEIN_M_Delta2 * PROTEIN_M_Nrl * P_activation_k
   with P_activation_k = 0.435536
261. PROTEIN_M_Delta_degradation: PROTEIN_M_Delta [cell] => none [Compartment.outside]
   modifier: none [Compartment.outside]
   rate = P_protein_deg * PROTEIN_M_Delta
   with P_protein_deg = 0.3
262. PROTEIN_M_Delta_inactivation: PROTEIN_M_Delta [cell] => PROTEIN_M_Delta2 [cell]
   rate = PROTEIN_M_Delta * P_inactivation_k
   with P_inactivation_k = 0.84024
263. PROTEIN_M_Dpt_degradation: PROTEIN_M_Dpt [cell] => none [Compartment.outside]
   modifier: none [Compartment.outside]
   rate = P_protein_deg * PROTEIN_M_Dpt
   with P_protein_deg = 0.3
264. PROTEIN_M_Dri_degradation: PROTEIN_M_Dri [cell] => none [Compartment.outside]
   modifier: none [Compartment.outside]
   rate = P_protein_deg * PROTEIN_M_Dri
   with P_protein_deg = 0.3
265. PROTEIN_M_Endo16_degradation: PROTEIN_M_Endo16 [cell] => none [Compartment.outside]
   modifier: none [Compartment.outside]
   rate = P_protein_deg * PROTEIN_M_Endo16
   with P_protein_deg = 0.3
266. PROTEIN_M_Erg_degradation: PROTEIN_M_Erg [cell] => none [Compartment.outside]
   modifier: none [Compartment.outside]
   rate = P_protein_deg * PROTEIN_M_Erg
   with P_protein_deg = 0.3
267. PROTEIN_M_Ets1_degradation: PROTEIN_M_Ets1 [cell] => none [Compartment.outside]
   modifier: none [Compartment.outside]
   rate = P_protein_deg * PROTEIN_M_Ets1
   with P_protein_deg = 0.3
268. PROTEIN_M_Eve_degradation: PROTEIN_M_Eve [cell] => none [Compartment.outside]
   modifier: none [Compartment.outside]
   rate = P_protein_deg * PROTEIN_M_Eve
   with P_protein_deg = 0.3
269. PROTEIN_M_Ficolin_degradation: PROTEIN_M_Ficolin [cell] => none [Compartment.outside]
   modifier: none [Compartment.outside]
   rate = P_protein_deg * PROTEIN_M_Ficolin
   with P_protein_deg = 0.3
270. PROTEIN_M_FoxA_degradation: PROTEIN_M_FoxA [cell] => none [Compartment.outside]
   modifier: none [Compartment.outside]
   rate = P_protein_deg * PROTEIN_M_FoxA
   with P_protein_deg = 0.3
271. PROTEIN_M_FoxB_degradation: PROTEIN_M_FoxB [cell] => none [Compartment.outside]
   modifier: none [Compartment.outside]
   rate = P_protein_deg * PROTEIN_M_FoxB
   with P_protein_deg = 0.3
272. PROTEIN_M_FoxN23_degradation: PROTEIN_M_FoxN23 [cell] => none [Compartment.outside]
   modifier: none [Compartment.outside]
   rate = P_protein_deg * PROTEIN_M_FoxN23
   with P_protein_deg = 0.3
273. PROTEIN_M_FoxO_degradation: PROTEIN_M_FoxO [cell] => none [Compartment.outside]
   modifier: none [Compartment.outside]
   rate = P_protein_deg * PROTEIN_M_FoxO
   with P_protein_deg = 0.3
274. PROTEIN_M_FvMo_degradation: PROTEIN_M_FvMo [cell] => none [Compartment.outside]
   modifier: none [Compartment.outside]
   rate = P_protein_deg * PROTEIN_M_FvMo
   with P_protein_deg = 0.3
275. PROTEIN_M_GSK3_i_activation: PROTEIN_M_GSK3_a [cell] => PROTEIN_M_GSK3_i [cell]
   modifier: PROTEIN_M_frizzled_a [cell] (raises the rate)
   rate = PROTEIN_M_GSK3_a * PROTEIN_M_frizzled_a * P_activation_k
   with P_activation_k = 0.358249
276. PROTEIN_M_GSK3_i_inactivation: PROTEIN_M_GSK3_i [cell] => PROTEIN_M_GSK3_a [cell]
   rate = PROTEIN_M_GSK3_i * P_inactivation_k
   with P_inactivation_k = 0.060525
277. PROTEIN_M_GataC_degradation: PROTEIN_M_GataC [cell] => none [Compartment.outside]
   modifier: none [Compartment.outside]
   rate = P_protein_deg * PROTEIN_M_GataC
   with P_protein_deg = 0.3
278. PROTEIN_M_GataE_degradation: PROTEIN_M_GataE [cell] => none [Compartment.outside]
   modifier: none [Compartment.outside]
   rate = P_protein_deg * PROTEIN_M_GataE
   with P_protein_deg = 0.3
279. PROTEIN_M_Gcad_degradation: PROTEIN_M_Gcad [cell] => none [Compartment.outside]
   modifier: none [Compartment.outside]
   rate = P_protein_deg * PROTEIN_M_Gcad
   with P_protein_deg = 0.3
280. PROTEIN_M_Gcm_degradation: PROTEIN_M_Gcm [cell] => none [Compartment.outside]
   modifier: none [Compartment.outside]
   rate = P_protein_deg * PROTEIN_M_Gcm
   with P_protein_deg = 0.3
281. PROTEIN_M_Gelsolin_degradation: PROTEIN_M_Gelsolin [cell] => none [Compartment.outside]
   modifier: none [Compartment.outside]
   rate = P_protein_deg * PROTEIN_M_Gelsolin
   with P_protein_deg = 0.3
282. PROTEIN_M_GroTCF_accociation: PROTEIN_M_Gro [cell] + PROTEIN_M_TCF [cell] => PROTEIN_M_GroTCF [cell]
   rate = P_association_k * PROTEIN_M_Gro * PROTEIN_M_TCF
   with P_association_k = 0.711359
283. PROTEIN_M_GroTCF_dissociation: PROTEIN_M_GroTCF [cell] => PROTEIN_M_Gro [cell] + PROTEIN_M_TCF [cell]
   rate = P_dissociation_k * PROTEIN_M_GroTCF
   with P_dissociation_k = 0.945339
284. PROTEIN_M_HesC_degradation: PROTEIN_M_HesC [cell] => none [Compartment.outside]
   modifier: none [Compartment.outside]
   rate = P_protein_deg * PROTEIN_M_HesC
   with P_protein_deg = 0.3
285. PROTEIN_M_Hex_degradation: PROTEIN_M_Hex [cell] => none [Compartment.outside]
   modifier: none [Compartment.outside]
   rate = P_protein_deg * PROTEIN_M_Hex
   with P_protein_deg = 0.3
286. PROTEIN_M_Hnf6_degradation: PROTEIN_M_Hnf6 [cell] => none [Compartment.outside]
   modifier: none [Compartment.outside]
   rate = P_protein_deg * PROTEIN_M_Hnf6
   with P_protein_deg = 0.3
287. PROTEIN_M_Hox_degradation: PROTEIN_M_Hox [cell] => none [Compartment.outside]
   modifier: none [Compartment.outside]
   rate = P_protein_deg * PROTEIN_M_Hox
   with P_protein_deg = 0.3
288. PROTEIN_M_Kakapo_degradation: PROTEIN_M_Kakapo [cell] => none [Compartment.outside]
   modifier: none [Compartment.outside]
   rate = P_protein_deg * PROTEIN_M_Kakapo
   with P_protein_deg = 0.3
289. PROTEIN_M_Lim_degradation: PROTEIN_M_Lim [cell] => none [Compartment.outside]
   modifier: none [Compartment.outside]
   rate = P_protein_deg * PROTEIN_M_Lim
   with P_protein_deg = 0.3
290. PROTEIN_M_Msp130_degradation: PROTEIN_M_Msp130 [cell] => none [Compartment.outside]
   modifier: none [Compartment.outside]
   rate = P_protein_deg * PROTEIN_M_Msp130
   with P_protein_deg = 0.3
291. PROTEIN_M_MspL_degradation: PROTEIN_M_MspL [cell] => none [Compartment.outside]
   modifier: none [Compartment.outside]
   rate = P_protein_deg * PROTEIN_M_MspL
   with P_protein_deg = 0.3
292. PROTEIN_M_Not_degradation: PROTEIN_M_Not [cell] => none [Compartment.outside]
   modifier: none [Compartment.outside]
   rate = P_protein_deg * PROTEIN_M_Not
   with P_protein_deg = 0.3
293. PROTEIN_M_Notch_activation: PROTEIN_M_Notch2 [cell] => PROTEIN_M_Notch [cell]
   modifier: PROTEIN_M_Delta2 [cell] (raises the rate)
   rate = PROTEIN_M_Notch2 * PROTEIN_M_Delta2 * P_activation_k
   with P_activation_k = 0.683877

This is Kuhn2009_EndoMesodermNetwork (BioModels BIOMD0000000235).

Organism: Strongylocentrotus purpuratus
Publication: PMID 19698179
Annotated as: KEGG spu04310, KEGG spu04330, GO:0042663, GO:0060070, GO:0007219

This a model from the article:
Monte Carlo analysis of an ODE Model of the Sea Urchin Endomesoderm Network.
Kühn C, Wierling C, Kühn A, Klipp E, Panopoulou G, Lehrach H, Poustka AJ. BMC Syst Biol.2009 Aug 23;3:83. 19698179,
Abstract:
BACKGROUND: Gene Regulatory Networks (GRNs) control the differentiation, specification and function of cells at the genomic level. The levels of interactions within large GRNs are of enormous depth and complexity. Details about many GRNs are emerging, but in most cases it is unknown to what extent they control a given process, i.e. the grade of completeness is uncertain. This uncertainty stems from limited experimental data, which is the main bottleneck for creating detailed dynamical models of cellular processes. Parameter estimation for each node is often infeasible for very large GRNs. We propose a method, based on random parameter estimations through Monte-Carlo simulations to measure completeness grades of GRNs. RESULTS: We developed a heuristic to assess the completeness of large GRNs, using ODE simulations under different conditions and randomly sampled parameter sets to detect parameter-invariant effects of perturbations. To test this heuristic, we constructed the first ODE model of the whole sea urchin endomesoderm GRN, one of the best studied large GRNs. We find that nearly 48% of the parameter-invariant effects correspond with experimental data, which is 65% of the expected optimal agreement obtained from a submodel for which kinetic parameters were estimated and used for simulations. Randomized versions of the model reproduce only 23.5% of the experimental data. CONCLUSION: The method described in this paper enables an evaluation of network topologies of GRNs without requiring any parameter values. The benefit of this method is exemplified in the first mathematical analysis of the complete Endomesoderm Network Model. The predictions we provide deliver candidate nodes in the network that are likely to be erroneous or miss unknown connections, which may need additional experiments to improve the network topology. This mathematical model can serve as a scaffold for detailed and more realistic models. We propose that our method can be used to assess a completeness grade of any GRN. This could be especially useful for GRNs involved in human diseases, where often the amount of connectivity is unknown and/or many genes/interactions are missing.
The paper describes several models, Mi, i=1...n, where M0 correspond to the unperturbed model and all the others correspond to the perturbed model. This model is the unperturbed model. The model reproduces figure 5 of the reference publication. The figures were generated by running 1 simulation, whereas in the paper the plotted values are the means of 800 simulations using randomly samples parameter sets. Additional information from the Author: The parameter that were randomly samples are the transcription parameters c_Proteins... and k_Proteins. The parameter were sampled from a lognormal distribution with sigma = 1.5 and mu = 0.5 (part 6 of 10)